EC 2.4.1.289: N-acetylglucosaminyl-diphospho-decaprenol L-rhamnosyltransferase (BRENDA)
Reaction: dTDP-6-deoxy-beta-L-mannose + N-acetyl-alpha-D-glucosaminyl-diphospho-trans,octacis-decaprenol = dTDP + alpha-L-rhamnopyranosyl-(1->3)-N-acetyl-alpha-D-glucosaminyl-diphospho-trans,octacis-decaprenol
Class: Transferases > Glycosyltransferases > Hexosyltransferases
Synonyms: cell wall rhamnosyltransferase, Cj1125c, dTDP-Rha:alpha-D-GlcNAc-pyrophosphate polyprenol, alpha-3-L-rhamnosyltransferase, lmo1080, PglA, RmlT, WbbL
MetaCyc pathways: mycolyl-arabinogalactan-peptidoglycan complex biosynthesis

Olivier, N.B.; Chen, M.M.; Behr, J.R.; Imperiali, B. In vitro biosynthesis of UDP-N,N'-diacetylbacillosamine by enzymes of the Campylobacter jejuni general protein glycosylation system (2006), Biochemistry, 45, 13659-13669.
Organisms: Campylobacter jejuni, Campylobacter jejuni NCTC 11168
Protein: gene pglA, cj1125c [Campylobacter jejuni, Campylobacter jejuni NCTC 11168]
Natural substrates and products: dTDP-6-deoxy-beta-L-mannose + N-acetyl-alpha-D-glucosaminyl-diphospho-trans,octacis-decaprenol -> dTDP + alpha-L-rhamnopyranosyl-(1->3)-N-acetyl-alpha-D-glucosaminyl-diphospho-trans,octacis-decaprenol [Campylobacter jejuni, Campylobacter jejuni NCTC 11168]
Substrates and products: in vitro transfer of N,N'-diacetylbacillosamine phosphate onto Und-P and the in vitro enzymatic synthesis of the heptasacccharide using a chemically synthesized undecaprenyl diphosphate-linked N,N'-diacetylbacillosamine. The reactions of PglC, PglA, PglH, PglJ and PglI are coupled in a single reaction vessel, NMR spectrometric product analysis [Campylobacter jejuni, Campylobacter jejuni NCTC 11168]
Function: metabolism (the Pgl pathway produces the N-linked glycan heptasaccharide GalNAc-alpha1,4-GalNAc-alpha1,4-(Glcbeta1,3)-GalNAc-alpha1,4-GalNAc-alpha1,4-GalNAc-alpha1,3-Bac2,4diNAc-_1-Asn. The pathway begins with diphosphate bond formation between the Bac2,4diNAc phosphate and undecaprenylphosphate (Und-P) by Cj1124c (PglC) to form Bac2,4diNAc-alpha1-PP-Und. One N-acetylgalactosamine (GalNAc) is linked to the polyisoprenediphosphate-bound N,N'-diacetylbacillosamine by Cj1125c (PglA) to form GalNAc-alpha1,3-Bac2,4diNAc-alpha1-PP-Und. Next, four additional GalNAc and one branching glucose are added sequentially to the isoprene-linked disaccharide by PglJ, PglH, and PglI, to form the heptasaccharide, overview) [Campylobacter jejuni]
pH optimum: 7 (assay at) [Campylobacter jejuni]
Temperature optimum: 22 °C (assay at room temperature) [Campylobacter jejuni]
Names used: Cj1125c [Campylobacter jejuni]; PglA [Campylobacter jejuni]

Mills, J.A.; Motichka, K.; Jucker, M.; Wu, H.P.; Uhlik, B.C.; Stern, R.J.; Scherman, M.S.; Vissa, V.D.; Pan, F.; Kundu, M.; Ma, Y.F.; McNeil, M. Inactivation of the mycobacterial rhamnosyltransferase, which is needed for the formation of the arabinogalactan-peptidoglycan linker, leads to irreversible loss of viability (2004), J. Biol. Chem., 279, 43540-43546.
Organisms: Escherichia coli, Escherichia coli WG1, Mycobacterium tuberculosis, Mycobacterium tuberculosis H37Rv, Mycolicibacterium smegmatis, Mycolicibacterium smegmatis mc(2)155 / ATCC 700084
Protein: wbbL (P36667) (gene wbbL) [Escherichia coli, Escherichia coli WG1]; wbbL (P9WMY3) (orf Rv3265c, gene wbbL) [Mycobacterium tuberculosis, Mycobacterium tuberculosis H37Rv]; wbbL (Q9RN49) (a temperature-sensitive mutant strain 2-20/32, gene wbbL) [Mycolicibacterium smegmatis, Mycolicibacterium smegmatis mc(2)155 / ATCC 700084]
Substrates and products: dTDP-beta-L-rhamnose + GlcNAc-diphospho-trans,octacis-decaprenol -> ? [Mycobacterium tuberculosis, Mycobacterium tuberculosis H37Rv]
Function: malfunction (the temperature-sensitive mc2155 strain 2-20/32 mutant shows loss of this transferase activity in 2-20/32 at elevated temperatures, complementation by expression of the enzyme encoded by genes wbbL from Escherichia coli and froms Mycobacterium tuberculosis) [Mycolicibacterium smegmatis]; physiological function (the enzyme is required for the rhamnosyl-L-containing linker unit responsible for the attachment of the cell wall polymer mycolyl-arabinogalactan to the peptidoglycan in mycobacteria) [Mycobacterium tuberculosis]
Variants: the Escherichia coli mutant strain K12 EMG2 contains an insertionally inactivated wbbL and is devoid of any O-antigen and shows no WbbL activity, complementation by expression of WbbL from Mycobacterium tuberculosis, a plasmid encoding the putative rhamnosyltransferase gene from Mycobacterium tuberculosis also results in O-antigen synthesis [Escherichia coli]; the temperature-sensitive mutant contains a single-base change that has a proline changed to a serine residue. Exposure of in mc2155 mutant 2-20/32 to higher non-permissive temperatures results in bacteria that cannot be recovered at the lower permissive temperatures. Complementation of the mutants strain by expression of gene wbbL from Escherichia coli or Mycobacterium tuberculosis [Mycolicibacterium smegmatis]
pH optimum: 8 (assay at) [Mycobacterium tuberculosis, Mycolicibacterium smegmatis, Escherichia coli]
Temperature optimum: 37 °C (assay at) [Mycobacterium tuberculosis, Mycolicibacterium smegmatis, Escherichia coli]
Cloning: gene wbbL, expression in and complementation of Mycobacterium smegmatis strain mc2155 temperature-sensitive mutant 2-20/32 [Escherichia coli]; orf Rv3265c or gene wbbL, expression in and complementation of Mycobacterium smegmatis strain mc2155 temperature-sensitive mutant 2-20/32, the enzyme also is capable of restoring an Escherichia coli K12 strain containing an insertionally inactivated wbbL to O-antigen positive, functional expression from plasmid in Escherichia coli strain K12 EMG2 [Mycobacterium tuberculosis]
Names used: dTDP-Rha:alpha-D-GlcNAc-pyrophosphate polyprenol, alpha-3-L-rhamnosyltransferase [Mycobacterium tuberculosis, Mycolicibacterium smegmatis, Escherichia coli]; WbbL [Mycobacterium tuberculosis, Mycolicibacterium smegmatis, Escherichia coli]

Grzegorzewicz, A.E.; Ma, Y.; Jones, V.; Crick, D.; Liav, A.; McNeil, M.R. Development of a microtitre plate-based assay for lipid-linked glycosyltransferase products using the mycobacterial cell wall rhamnosyltransferase WbbL (2008), Microbiology, 154, 3724-3730.
Organisms: Mycobacterium tuberculosis, Mycobacterium tuberculosis H37Rv
Protein: gene wbbL [Mycobacterium tuberculosis, Mycobacterium tuberculosis H37Rv]
Reaction and mechanism: dTDP-6-deoxy-beta-L-mannose + N-acetyl-alpha-D-glucosaminyl-diphospho-trans,octacis-decaprenol = dTDP + alpha-L-rhamnopyranosyl-(1->3)-N-acetyl-alpha-D-glucosaminyl-diphospho-trans,octacis-decaprenol (kinetic analysis shows that WbbL uses a ternary complex mechanism reaction) [Mycobacterium tuberculosis]
Natural substrates and products: dTDP-6-deoxy-beta-L-mannose + N-acetyl-alpha-D-glucosaminyl-diphospho-trans,octacis-decaprenol -> dTDP + alpha-L-rhamnopyranosyl-(1->3)-N-acetyl-alpha-D-glucosaminyl-diphospho-trans,octacis-decaprenol (natural acceptor substrate GlcNAc-P-P-decaprenyl) [Mycobacterium tuberculosis, Mycobacterium tuberculosis H37Rv]
Substrates and products: dTDP-6-deoxy-beta-L-mannose + N-acetyl-alpha-D-glucosaminyl-diphospho-trans,octacis-decaprenol -> dTDP + alpha-L-rhamnopyranosyl-(1->3)-N-acetyl-alpha-D-glucosaminyl-diphospho-trans,octacis-decaprenol [Mycobacterium tuberculosis, Mycobacterium tuberculosis H37Rv]
Metals and ions: WbbL shows an absolute requirement for divalent cations [Mycobacterium tuberculosis]
Activators (+): 2-mercaptoethanol (stimulates the enzyme activity) [Mycobacterium tuberculosis]
Function: physiological function (WbbL catalyzes the transfer of an alpha-L-rhamnopyranose residue from dTDP-Rha to decaprenyldiphosphoryl-alpha-D-N-acetyl glucosamine, GlcNAc-P-PDP, to form alpha-L-Rhap-(1->3)-alpha-D-GlcNAc-P-P-DP, which is then further elongated with Galf and Araf units and finally mycolylated and attached to the peptidoglycan. The enzyme is essential for Mycobacterium tuberculosis viability and is absent in eukaryotic cells) [Mycobacterium tuberculosis]
Localisation: cell wall [Mycobacterium tuberculosis]
pH optimum: 8.6 (assay at) [Mycobacterium tuberculosis]
Temperature optimum: 30 °C (assay at) [Mycobacterium tuberculosis]
Cloning: gene wbb, overexpression in Escherichia coli strain BL21(DE3) [Mycobacterium tuberculosis]
Application: drug development (WbbL is a good target for the development of antituberculosis therapeutics) [Mycobacterium tuberculosis]
Names used: cell wall rhamnosyltransferase [Mycobacterium tuberculosis]; WbbL [Mycobacterium tuberculosis]

Glover, K.J.; Weerapana, E.; Imperiali, B. In vitro assembly of the undecaprenylpyrophosphate-linked heptasaccharide for prokaryotic N-linked glycosylation (2005), Proc. Natl. Acad. Sci. USA, 102, 14255-14259.
Organisms: Campylobacter jejuni, Campylobacter jejuni NCTC 11168
Protein: gene pglA, pgl gene cluster [Campylobacter jejuni, Campylobacter jejuni NCTC 11168]
Natural substrates and products: dTDP-6-deoxy-beta-L-mannose + N-acetyl-alpha-D-glucosaminyl-diphospho-trans,octacis-decaprenol -> dTDP + alpha-L-rhamnopyranosyl-(1->3)-N-acetyl-alpha-D-glucosaminyl-diphospho-trans,octacis-decaprenol [Campylobacter jejuni, Campylobacter jejuni NCTC 11168]
Substrates and products: in vitro, trisaccharide is prepared by using PglA and PglJ and then reacts singly with PglH [Campylobacter jejuni, Campylobacter jejuni NCTC 11168]
Function: metabolism (PglA is part of a general N-linked glycosylation pathway, encoded by the pgl gene cluster, which culminates in the transfer of a heptasaccharide: GalNAc-alpha1,4-GalNAc-alpha1,4-(Glcbeta1,3)-GalNAc-alpha1,4-GalNAc-alpha1,4-GalNAc-alpha1,3-Bac, where Bac is bacillosamine (2,4-diacetamido-2,4,6-trideoxyglucose), from a membrane-anchored undecaprenyldiphosphate-linked donor to the asparagine side chain of proteins at the Asn-X-Ser/Thr motif. The glycosyltransferases, PglA, PglH, PglI, and PglJ, responsible for the biosynthesis of the Und-PP-linked heptasaccharide. PglA adds the first GalNAc residue on to the isoprenoid-linked Bac carrier) [Campylobacter jejuni]
Subunits: x * 43000, recombinant His-tagged PglA, SDS-PAGE [Campylobacter jejuni]
Molecular weight: 43000 Da (x * 43000, recombinant His-tagged PglA, SDS-PAGE) [Campylobacter jejuni]
pH optimum: 7-8 (assay at) [Campylobacter jejuni]
Cloning: gene pglH, overexpression of His-tagged PglA in Escherichia coli [Campylobacter jejuni]
Purification: recombinant His-tagged PglA from Escherichia coli by nickel affinity chromatography [Campylobacter jejuni]
Names used: PglA [Campylobacter jejuni]

Carvalho, F.; Atilano, M.L.; Pombinho, R.; Covas, G.; Gallo, R.L.; Filipe, S.R.; Sousa, S.; Cabanes, D. L-Rhamnosylation of Listeria monocytogenes wall teichoic acids promotes resistance to antimicrobial peptides by delaying interaction with the membrane (2015), PLoS Pathog., 11, e1004919.
Organisms: Listeria monocytogenes
Function: physiological function (gene RmlT is part of the rmlABCD locus encoding the biosynthetic pathway for L-rhamnose. Transferase RmlT is required for the incorporation of L-rhamnose into wall teichoic acids. Wall teichoic acids isolated from bacteria lacking RmlT display a faster migration in gel and do not contain any trace of L-rhamnose. The presence of L-rhamnosylated wall teichoic acids at the surface of Listeria monocytogenes delays the crossing of the cell wall by antimicrobial peptides and postpones their contact with the listerial membrane. Wall teichoic acids L-rhamnosylation promotes Listeri monocytogenes survival by decreasing the cell wall permeability to antimicrobial peptides, thus hindering their access and detrimental interaction with the plasma membrane)
Names used: lmo1080; RmlT